Cobalamin regulon
Clostridium tetani E88, RegPrecise 3

Biological process: Cobalamin biosynthesis
Effector: Adenosylcobalamin
Regulator family: RF00174
Regulog: Cobalamin - Clostridiaceae
Regulator type: RNA regulatory element
Size: 45 genes in 8 operons
Method: comparative genomics reconstruction; positions are relative to the first gene's start codon

Regulated operons:
Operon CTC00778
  Element: TAAATATTTATTTAT... at -405 (score 115.7)
  CTC00778: hypothetical protein
Operon dppA-dppB-dppC-dppD-dppF-CTC01405
  Element: ATATTATGAATTTTT... at -305 (score 121.7)
  dppA (CTC01400): periplasmic dipeptide transport protein precursor
  dppB (CTC01401): transport system permease, nickel or dipeptide
  dppC (CTC01402): transport system permease, dipeptide or nickel
  dppD (CTC01403): Oligopeptide transport system permease protein OppB (TC 3.A.1.5.1)
  dppF (CTC01404): peptide transport ATP-binding protein
  CTC01405: Methyltransferase (EC 2.1.1.-)
Operon btuF-btuC-btuD
  Element: AATGTTTTATGAAAA... at -301 (score 100.5)
  btuF (CTC00960): Vitamin B12 ABC transporter, B12-binding component BtuF
  btuC (CTC00961): Vitamin B12 ABC transporter, permease component BtuC
  btuD (CTC00962): Vitamin B12 ABC transporter, ATPase component BtuD
Operon btuF1-btuC1-btuD1
  Element: CATTTATAGAATAAA... at -324 (score 103.2)
  btuF1 (CTC01372): Vitamin B12 ABC transporter, B12-binding component BtuF
  btuC1 (CTC01371): Vitamin B12 ABC transporter, permease component BtuC
  btuD1 (CTC01370): Vitamin B12 ABC transporter, ATPase component BtuD
Operon cobT
  Element: AATTTAATATTAGAT... at -410 (score 111.1)
  cobT (CTC02290): Nicotinate-nucleotide--dimethylbenzimidazole phosphoribosyltransferase (EC 2.4.2.21)
Operon CTC00745-btuR
  Element: ATAATATGAATAAAA... at -277 (score 98.2)
  CTC00745: ferredoxin-like protein
  btuR (CTC00746): Cob(I)alamin adenosyltransferase (EC 2.5.1.17)
Operon cbiP-cbiB-cobD-cbiM-cbiQ-hemA-cysG1-hemC-cobA-hemD-hemB-hemL-cbiA-cbiC-cbiD-cbiET-cbiL-cbiF-cbiG-cbiH-cbiJ-cblT-cblS-cbiK-btuR
  Element: GAATATGAAAATATT... at -400 (score 126.4)
  cbiP (CTC00720): Cobyric acid synthase
  cbiB (CTC00721): Adenosylcobinamide-phosphate synthase
  cobD (CTC00722): L-threonine 3-O-phosphate decarboxylase (EC 4.1.1.81)
  cbiM (CTC00723): Substrate-specific component CbiM of cobalt ECF transporter
  cbiQ (CTC00724): Transmembrane component CbiQ of energizing module of cobalt ECF transporter
  hemA (CTC00725): Glutamyl-tRNA reductase (EC 1.2.1.70)
  cysG1 (CTC00726): Siroheme synthase / Precorrin-2 oxidase (EC 1.3.1.76) / Sirohydrochlorin ferrochelatase (EC 4.99.1.4)
  hemC (CTC00727): Porphobilinogen deaminase (EC 2.5.1.61)
  cobA-hemD (CTC00728): Uroporphyrinogen-III methyltransferase (EC 2.1.1.107) / Uroporphyrinogen-III synthase (EC 4.2.1.75)
  hemB (CTC00729): Porphobilinogen synthase (EC 4.2.1.24)
  hemL (CTC00730): Glutamate-1-semialdehyde aminotransferase (EC 5.4.3.8)
  cbiA (CTC00731): Cobyrinic acid A,C-diamide synthase
  cbiC (CTC00732): Cobalt-precorrin-8x methylmutase (EC 5.4.1.2)
  cbiD (CTC00733): Cobalt-precorrin-6 synthase, anaerobic
  cbiET (CTC00734): Cobalt-precorrin-6y C5-methyltransferase (EC 2.1.1.-) / Cobalt-precorrin-6y C15-methyltransferase [decarboxylating] (EC 2.1.1.-)
  cbiL (CTC00735): Cobalt-precorrin-2 C20-methyltransferase (EC 2.1.1.130)
  cbiF (CTC00736): Cobalt-precorrin-4 C11-methyltransferase (EC 2.1.1.133)
  cbiG (CTC00737): Cobalamin biosynthesis protein CbiG
  cbiH (CTC00739): Cobalt-precorrin-3b C17-methyltransferase
  cbiJ (CTC00740): Cobalt-precorrin-6x reductase (EC 1.3.1.54)
  cblT (CTC00741): Substrate-specific component CblT of predicted B12-regulated ECF transporter for dimethylbenzimidazole
  cblS (CTC00742): Predicted alpha-ribazole-5-phosphate synthase CblS for cobalamin biosynthesis
  cbiK (CTC00743): Sirohydrochlorin cobaltochelatase CbiK (EC 4.99.1.3)
  btuR (CTC00744): Cob(I)alamin adenosyltransferase (EC 2.5.1.17)
Operon dppA-dppB-dppC-dppD-dppD
  Element: TTAATATAATAAGAC... at -288 (score 100.8)
  dppA (CTC01379): Oligopeptide ABC transporter, periplasmic oligopeptide-binding protein OppA (TC 3.A.1.5.1)
  dppB (CTC01378): Putative glutathione transporter, permease component
  dppC (CTC01377): Dipeptide transport system permease protein DppC (TC 3.A.1.5.2)
  dppD (CTC01376): Oligopeptide transport ATP-binding protein OppD (TC 3.A.1.5.1)
  dppD (CTC01375): Oligopeptide transport ATP-binding protein OppD (TC 3.A.1.5.1)
